Relations of Homo sapiens DEGS1 in Comparative Toxicogenomics Database, through Pathway Commons
This database curates links between chemicals and genes. Its gene-to-gene pairs are inferred by rule, often only because both genes are linked to the same chemical, so the cited papers may not show a direct effect.

DEGS1 changes the state of NFKB1 [PMID 9973483]; PLAT [PMID 11107162]; RELA [PMID 9973483]; SERPINE1 [PMID 11107162]; TP53 [PMID 25195822].
DEGS1 controls production of ceramide.
DEGS1 is affected by 17beta-hydroxy-5alpha-androstan-3-one [PMID 29581250]; 2,3,7,8-tetrachlorodibenzodioxine [PMID 11007951, 18796159, 19465110, 20106945, 21215274, 21632981 and 2 more]; 2-hydroxylinoleic acid [PMID 32397857]; 3-methylcholanthrene [PMID 20348232]; Aflatoxin B2 alpha [PMID 30157460]; Arsenic [PMID 32525701]; Delta(9)-tetrahydrocannabinol [PMID 27635674]; Lactic Acid [PMID 30851411]; N(alpha)-methyl-L-tryptophan [PMID 31054353]; Resveratrol [PMID 23557933]; Selenium [PMID 19244175]; all-trans-retinoic acid [PMID 16249480, 16604517, 33167477]; atrazine [PMID 22378314, 31315571]; benzo[a]pyrene [PMID 21632981, 22228805, 27901495]; cobalt dichloride [PMID 19376846]; cycloheximide [PMID 11007951]; entinostat [PMID 26272509, 27188386]; nickel dichloride [PMID 17312168]; paracetamol [PMID 22230336, 33387578]; piroxicam [PMID 21858171]; resorcinol [PMID 22623647]; sodium arsenite [PMID 30528433]; sodium dodecyl sulfate [PMID 31734321]; urethane [PMID 28818685]; valproic acid [PMID 23179753, 27188386].
DEGS1 is in a complex with AHR.